Pathway: L-proline degradation into L-glutamate
Organism: Staphylococcus haemolyticus (strain JCSC1435)

Class: Amino-acid degradation

Sub-pathway: L-glutamate from L-proline
Step 2 of 2: 1-pyrroline-5-carboxylate dehydrogenase, gene rocA (SH0500), UniProt Q4L966, EC 1.2.1.88
  L-glutamate 5-semialdehyde + NAD(+) + H2O = L-glutamate + NADH + 2 H(+) [RHEA:30235]
  Function: Oxidizes L-glutamate 5-semialdehyde (the open-chain tautomer of 1-pyrroline-5-carboxylate/P5C) to L-glutamate in the second step of proline degradation.
  Evidence for the pathway: by sequence model
